dlst, dihydrolipoamide S-succinyltransferase (Danio rerio)

Lipid-related gene in the LIPID MAPS Proteome Database (LMP011621). Gene ID 368262. UniProt Q7ZVL3.

Synonyms: cb60; wu:fc39d01
Similarity: Belongs to the 2-oxoacid dehydrogenase family.
Similarity: Contains 1 lipoyl-binding domain.
GO function: dihydrolipoyllysine-residue succinyltransferase activity (IEA)
GO process: tricarboxylic acid cycle (IEA)
GO component: oxoglutarate dehydrogenase complex (IEA)
Domains: 2-oxo acid dehydrogenase, lipoyl-binding site; 2-oxoacid dehydrogenase acyltransferase, catalytic domain; Biotin/lipoyl attachment; Chloramphenicol acetyltransferase-like domain; Dihydrolipoamide succinyltransferase; Single hybrid motif